The 4 TMS Ciliary Biogenesis TMEM17 (TMEM17) Family (TC 9.B.204)

Transporter Classification Database family. Class 9: Incompletely Characterized Transport Systems; subclass 9.B: Putative transport proteins. 10 transport systems.

9.B.204.1.1  TMEM17 of 198 aas and 4 TMSs. Involved in the formation of cilia (Li et al. 2016).
Example: TMEM17 of Homo sapiens
Protein: TMEM17 (Q86X19) - Transmembrane protein 17 - Homo sapiens (Human) - 4 TMS - Cell projection / Multi-pass membrane protein

9.B.204.1.2  Transmembrane protein 216, TMEM216 of 160 aas and 4 TMSs. TMEM216 deletion causes mislocalization of cone opsin and rhodopsin with photoreceptor degeneration in Zebrafish (Liu et al. 2020). Mutations in TMEM216, a ciliary transition zone tetraspan transmembrane protein, are linked to Joubert syndrome and Meckel syndrome, and photoreceptor degeneration is a prominent phenotype in Joubert syndrome. Homozygous tmem216 knockout zebrafish died before 21 days after fertilization. Their retina exhibited reduced immunoreactivity to rod photoreceptor outer segment marker 4D2 and cone photoreceptor outer segment marker G protein subunit alpha-transducin 2 (GNAT2). Thus, TMEM216 is essential for normal genesis of outer segment disc structures, transport of outer segment materials, and survival of photoreceptors in zebrafish (Liu et al. 2020)).
Example: TMEM216 of Danio rerio (Zebrafish) (Brachydanio rerio)
Protein: tmem216 (E7EYQ9) - Transmembrane protein 216 - Danio rerio (Zebrafish) (Brachydanio rerio) - 3 TMS - Membrane / Multi-pass membrane protein

9.B.204.1.3  Uncharacterized protein of 196 aas and 5 TMSs in a 1 + 4 TMS arrangement.
Example: UP of Batrachochytrium salamandrivorans
Protein: OON06940.1 - hypothetical protein BSLG_03500 - Batrachochytrium salamandrivorans - 5 TMS

9.B.204.1.4  Uncharacterized protein of 195 aas and 5 TMSs in a 2 + 3 arrangement.
Example: UP of Litomosoides sigmodontis
Protein: VDK67037.1 - unnamed protein product - Litomosoides sigmodontis - 4 TMS

9.B.204.1.5  Uncharacterized protein of 169 aas and 4 TMSs
Example: UP of Trypanosoma conorhini
Protein: XP_029226492.1 - transmembrane protein 216 - Trypanosoma conorhini - 4 TMS

9.B.204.1.6  Transmembrane protein of 173 aas and 4 TM
Example: TM protein of Strigomonas culicis
Protein: EPY33148.1 - transmembrane protein - Strigomonas culicis - 4 TMS

9.B.204.1.7  Uncharacterized protein of 209 aas and 4 TMSs
Example: UP of Micromonas pusilla
Protein: XP_003064774.1 - predicted protein - Micromonas pusilla CCMP1545 - 4 TMS

9.B.204.1.8  Uncharacterized protein of 160 aas and 4 TMSs.
Example: UP of Leishmania tarentolae
Protein: GET92160.1 - hypothetical protein, conserved - Leishmania tarentolae - 4 TMS

9.B.204.2.1  Exportin-6 protein of 1163 aas with 3 TMSs near the N-terminus plus several subsequent potential TMSs.
Example: Exportin-6 of Naegleria gruberi
Protein: XP_002683027 - XP_002683027.1 exportin-6 protein - Naegleria gruberi strain NEG-M - 4 TMS

9.B.204.2.2  Exportin 6a (Xpo6a) of 1135 aas and an undetermined number of TMSs.
Example: Exportin 6a of Xenopus laevis
Substrates: protein, (ribonucleotide)n+m
Protein: xpo6-a (Q53I77) - Exportin-6-A - Xenopus laevis (African clawed frog) - Nucleus